Candidate Homo sapiens genes, from OCR of the figure and alias matching: PDK1, PDK2, PDHA1, PDHA2, PDK3, PDK4, PDHB, DLAT, DLD, PDHX, CS, ACO2, MDH2, MDH1, IDH3A, IDH3B, IDH3G, IDH2, SDHA, SDHB, OGDH, SDHC, SDHD, SUCLG2, SUCLA2

Caption: The tricarboxylic acid (TCA) cycle showing differences in gene expression and metabolite abundances in mouse liver. Upregulated in HFD are shown in red, and those that were downregulated are shown in green, genes and metabolites not quantified are shown in gray. Data is shown in and .
Paper: An Integrated Multi-Omics Analysis Defines Key Pathway Alterations in a Diet-Induced Obesity Mouse Model. Ulrik K. Sundekilde, et al. Metabolites. 2020 Mar;10(3):80. PMC7143281, F4
Pathway figure: Tricarboxylic acid (TCA) cycle showing differences in gene expression and metabolite abundances in mouse liver
